LncRNA GAS5 regulates vascular smooth muscle cell cycle arrest and apoptosis via p53 pathway
LncRNA GAS5 regulates vascular smooth muscle cell cycle arrest and apoptosis via p53 pathway. Rui Tang, et al. Biochim Biophys Acta Mol Basis Dis. ;1865(9):2516-2525. PMC6663079, Figure 6:

GAS5 binds p53 and its activator p300 to enhance p53 protein stability and its activity, causing increased expression of cell cycle regulators p21, which inhibits CDK1 activity, leading to cell cycle arrest. Increased p53 expression/activity also enhances NOXA expression, which promotes Caspase 3 cleavage and thus VSMC apoptosis. The combined effects of cell cycle arrest and apoptosis cause the reduction of injury-induced neointima formation.

Possible Homo sapiens genes, matched automatically to the figure's text: CDK3, CDK5, CDK7, CDK9, CDK16, CDK17, CDK18, CDK14, CDKL5, CDK13, CDKL1, CDKL2, CDK20, CDKL3, CDK12, CDK15, CDKL4, CDK11A, CDK1, CDK11B, CDK2, CDK4, CDK6, CDK8, CDK10, CDK19, PMAIP1, CASP1, CASP2, CASP8, CASP9, CASP14, CASP12, CASP3, CASP4, CASP5, CASP6, CASP7, CASP10
